One lipid class (a kind of Ceramide phosphate), from SwissLipids.
SMILES: C(CCCCCCCCCC)CCC[C@H]([C@@H](O)[C@@H](NC(=O)*)COP(=O)([O-])[O-])O

The entry described above is N-acyl-phytosphingosine-1-phosphate.